Organism: Homo sapiens
Source: TRRUST v2
Content: regulatory links found by sentence-based text mining and checked by hand

Repressed targets (1):
- RBP3 (retinol binding protein 3): PMID 12409453

Transcription factor: ZNF239 (zinc finger protein 239)
